Ketogenesis and ketolysis
Organism: Homo sapiens. WikiPathways WP4742.
Classified as: ketone bodies degradation pathway; glial cell; hepatocyte; neuron; ketone bodies metabolic pathway

This pathway depicts several metabolic pathways involved in ketogenic diet treatment.
In hepatocytes in the liver, fatty acids (FAs) are normally transformed into acetyl-CoA, which can then enters the TCA (Krebs) cycle for energy production. 
However, when FA levels are to high for the TCA cycle to be utilized completely, acetyl-CoA is used in ketogenesis and ketolysis.
These processes are a complex process of transporter proteins and several other (mitochondrial) pathways (Masino and Rho, fig 1).

How the pathway is wired (the order is not curated; it follows the arrows of the diagram):
1. Ketogenic Diet leads to Fatty acids (FA)
2. Fatty acids (FA) -- CAT (SLC25A20) [extracellular region]
3. Fatty acids (FA) -- FA [capillary]
4. CAT (SLC25A20) [extracellular region] leads to Acetyl-CoA [extracellular region] (promoted by [FAO] [extracellular region])
5. Acetyl-CoA [extracellular region] is converted to ACA [extracellular region] (promoted by [Ketogenesis] [extracellular region])
6. Acetyl-CoA [extracellular region] leads to [TCA (Krebs)cycle] [nucleus]
7. ACA [extracellular region] is converted to acetone [extracellular region] + CO₂ [extracellular region]
8. ACA [extracellular region] -- ACA [capillary]
9. ACA [extracellular region] is converted to BHB [extracellular region]
10. acetone [extracellular region] leads to acetone [capillary]
11. acetone [capillary] leads to acetone [neuron]
12. ACA [capillary] leads to [MRC] [inner mitochondrial membrane] (also taking part, side not shown in the drawing: BHB [capillary], BHB [glial cell]; catalysed by MCT-1 (SLC16A1))
13. [MRC] [inner mitochondrial membrane] leads to BHB [inner mitochondrial membrane] + ACA [inner mitochondrial membrane]
14. BHB [inner mitochondrial membrane] is converted to ACA [inner mitochondrial membrane] (catalysed by BDH1 [inner mitochondrial membrane])
15. ACA [inner mitochondrial membrane] is converted to Acetoacetyl -CoA [inner mitochondrial membrane] (catalysed by OXCT1 [inner mitochondrial membrane])
16. Acetoacetyl -CoA [inner mitochondrial membrane] is converted to Acetyl-CoA [inner mitochondrial membrane] (catalysed by ACAT1 [inner mitochondrial membrane])
17. Acetyl-CoA [inner mitochondrial membrane] leads to [TCA (Krebs) cycle] [inner mitochondrial membrane]
18. [TCA (Krebs) cycle] [inner mitochondrial membrane] leads to ATP [inner mitochondrial membrane]
19. BHB [extracellular region] is converted to ACA [extracellular region]
20. BHB [extracellular region] -- BHB [capillary]
21. [TCA (Krebs)cycle] [nucleus] leads to Oxaloacetate [nucleus]
22. Oxaloacetate [nucleus] is converted to glucose [hepatocyte] (promoted by [Gluconeogenesis] [extracellular region])
23. glucose [hepatocyte] -- glucose [capillary]
24. glucose [capillary] -- glucose [blood brain barrier (bbb)] (catalysed by GLUT-1 (SLC2A1))
25. glucose [blood brain barrier (bbb)] -- glucose [glial cell]
26. glucose [blood brain barrier (bbb)] leads to [Glycolysis] [neuron]
27. [Glycolysis] [neuron] leads to pyruvate [neuron]
28. pyruvate [neuron] -- pyruvate [inner mitochondrial membrane]
29. pyruvate [inner mitochondrial membrane] is converted to Acetyl-CoA [inner mitochondrial membrane]
30. pyruvate [inner mitochondrial membrane] -- pyruvate [neuron]
31. FA [capillary] -- FA [neuron] (catalysed by ? [blood brain barrier (bbb)])
32. FA [neuron] -- UCP2 [inner mitochondrial membrane] (catalysed by CPT-1 (CPT2) [neuron])
33. UCP2 [inner mitochondrial membrane] stimulates ATP [inner mitochondrial membrane]
34. UCP2 [inner mitochondrial membrane] -- Acetyl-CoA [inner mitochondrial membrane]

Members (8): CPT2, OXCT1, SLC25A20, BDH1, SLC16A1, UCP2, SLC2A1, ACAT1

Compounds: ATP (CHEBI:15422), Fatty acids (FA) (Wikidata Q61476), BHB (CHEBI:37054), acetone (CHEBI:15347), ACA (CHEBI:15344), Acetyl-CoA (CHEBI:15351), glucose (CHEBI:17234), Acetoacetyl -CoA (CHEBI:15345), pyruvate (CHEBI:15361), CO₂ (CHEBI:16526), Oxaloacetate (CHEBI:30744), FA (Wikidata Q61476)

Linked pathways: Mitochondrial LC-Fatty Acid Beta-Oxidation; FAO; MRC; TCA (Krebs)cycle; Gluconeogenesis; Glycolysis; Ketogenesis; TCA (Krebs) cycle
Diagram labels: Mitochondrion; Inner mitochondrial membrane; Outer mitochondrial membrane; Capillary; Hepatocyte; Neuron; Blood Brain Barrier (BBB); Glial Cell
Notes on components:
- CPT-1 (CPT2): CPT1 (mitochondrial isoform) aka carnitine palmitoyl transferase
- [MRC]: MRC aka mitochondrial respiratory complex
- OXCT1: AKA succinyl-CoA-3-oxaloacid CoA transferase (SCOT)
- CAT (SLC25A20): CAT aka carnitine translocase
- BDH1: AKA 3-hydroxybutyrate dehydrogenase
- BHB: BHB aka β-hydroxybutyrate
- ACA: ACA aka Acetoacetate
- MCT-1 (SLC16A1): Gene: SLC16A1
- UCP2: Mitochondrial transporter proteins which creates proton leaks across the inner mitochondrial membrane, allowing uncoupling oxidative phosphorylation from ATP synthesis. As a result, energy is dissipated in the form of heat. Source [https://www.uniprot.org/uniprot/P55851]
- ACAT1: mitochondrial acetoacetyl-CoA thiolase
Literature for components:
- [FAO]: PMID 29882869
- BHB: PMID 28826372
- GLUT-1 (SLC2A1): PMID 8839927
References:
- Noebels JL et al. (2012) Jasper's Basic Mechanisms of the Epilepsies [Internet]. 4th edition. https://www.ncbi.nlm.nih.gov/books/NBK98219/figure/masino.f1/; National Center for Biotechnology Information (US). ISBN 9780199746545
- Olson AL et al. (1996) Structure, function, and regulation of the mammalian facilitative glucose transporter gene family. Annu Rev Nutr. PMID 8839927
- Newman JC et al. (2017) β-Hydroxybutyrate: A Signaling Metabolite. Annu Rev Nutr. PMID 28826372
- Sharpe AJ et al. (2018) Mitochondrial Fatty Acid Oxidation Disorders Associated with Short-Chain Enoyl-CoA Hydratase (ECHS1) Deficiency. Cells. PMID 29882869